CSR pathways for primary non-HCC hepatocytes and HCC (Huh7) cell types
Combined logical and data-driven models for linking signalling pathways to cellular response. Ioannis N Melas, et al. BMC Syst Biol. 2011;5:107-107. PMC3145575, Figure 3

CSR pathways for primary non-HCC hepatocytes and HCC (Huh7) cell types. (a) Generic pathway comprised of canonical edges extracted from literature (b) non-canonical edges for Huh7 and primary hepatocytes extracted from a data-driven approach (multi linear regression) (c) extended pathways for Huh7 and primary hepatocytes constructed by fitting canonical and non-canonical edges to experimental data via an ILP formulation.

Text mining of the figure suggests these Homo sapiens genes: INA, TGFA, TRAC, DAP, NLK, MTOR, TRA, HLA-DRB1, IFNG
